iAM_Pb448: Pyruvate metabolism
Organism: Plasmodium berghei
2 reactions and 1 gene.
The model file names no subsystems; reactions are grouped by the subsystem or pathway that their identifiers have in BiGG, VMH, KEGG or MetaCyc, so a group may be only a fragment of its pathway.

reaction | equation | compartment | EC | gene rule | PMID
Acetyl-CoA synthetase | Acetate + ATP + CoA ⇌ Acetyl-CoA + AMP + Diphosphate | cytosol | 6.2.1.1 | PBANKA_112650 | -
Methyglyoxylate synthase 2 (from g3p) | Glyceraldehyde 3-phosphate → Methylglyoxal + Phosphate | cytosol | - | - | -